Vascular mural cell differentiation enabled by pgd Drer
GO-CAM causal activity model. Organism: Danio rerio.

Activities:
1. activity of pgd [mutant phenotype: PMID 35102339]
   is causally upstream of or within vascular associated smooth muscle cell differentiation [mutant phenotype: PMID 35102339]
2. activity of g6pd [mutant phenotype: PMID 35102339]
   is causally upstream of or within vascular associated smooth muscle cell differentiation [mutant phenotype: PMID 35102339]

Gene products: g6pd, pgd